Organism: Janthinobacterium sp. (strain Marseille) (Minibacterium massiliensis)

Sub-pathway: (R)-pantoate from 3-methyl-2-oxobutanoate
Step 1 of 2: 3-methyl-2-oxobutanoate hydroxymethyltransferase, gene panB (mma_2878), UniProt A6T221, EC 2.1.2.11
  (6R)-5,10-methylene-5,6,7,8-tetrahydrofolate + 3-methyl-2-oxobutanoate + H2O = 2-dehydropantoate + (6S)-5,6,7,8-tetrahydrofolate [RHEA:11824]
  Cofactors: Mg(2+)
  Location: Cytoplasm
  Function: Catalyzes the reversible reaction in which hydroxymethyl group from 5,10-methylenetetrahydrofolate is transferred onto alpha-ketoisovalerate to form ketopantoate.
  Evidence for the pathway: by sequence model

Sub-pathway: (R)-pantothenate from (R)-pantoate and beta-alanine
Step 1 of 1: Pantothenate synthetase, gene panC (mma_1105), UniProt A6SWZ8, EC 6.3.2.1
  (R)-pantoate + beta-alanine + ATP = (R)-pantothenate + AMP + diphosphate + H(+) [RHEA:10912]
  Location: Cytoplasm
  Function: Catalyzes the condensation of pantoate with beta-alanine in an ATP-dependent reaction via a pantoyl-adenylate intermediate.
  Evidence for the pathway: by sequence model

Pathway: (R)-pantothenate biosynthesis (cofactor biosynthesis) in Janthinobacterium sp. (strain Marseille) (Minibacterium massiliensis).
